Type: chemical
Organism: Homo sapiens

Targets:
[this chemical] down-regulates the activity of AGTR1 by chemical inhibition. PMID 8577935

Regulator: valsartan
Identifier: CHEBI:9927